Drug: Cipepofol (USAN/INN)
KEGG drug D12449

Properties:
- Formula: C14H20O
- Exact mass: 204.1514
- Mol weight: 204.31

Efficacy:
- Anesthetic (intravenous), Sedative, GABA-A receptor agonist

Pathways of the targets:
- Neuroactive ligand-receptor interaction (hsa04080)
- GABAergic synapse (hsa04727)

Class:
- Neuropsychiatric agent
- DG01567  GABA-A receptor agonist

Classification:
- Drug groups > Neuropsychiatric agent > DG01567  GABA-A receptor agonist
- Target-based classification of drugs > Ion channels > Ligand-gated ion channels > GABA (ionotropic) > GABR

Cross-references:
- CAS: 1637741-58-2
- PubChem: 497620862
